LARP7: innate immunity interactions
Curated in InnateDB. Organism: Homo sapiens.

APP interacts with LARP7 (physical association). protein array, PMID 21832049
RNF2 interacts with LARP7 (physical association). anti bait coimmunoprecipitation, epithelial cell, prostate gland, PMID 24457600; affinity chromatography technology, PMID 24457600
ZC3H8 interacts with LARP7 (physical association). anti tag coimmunoprecipitation, epithelial cell, embryonic kidney cell line, PMID 26186194